UDPgalactose:N-acetyl-D-glucosaminyl-1,3-D-galactosyl-1,4-D-glucosylceramide beta-D-galactosyltransferase
KEGG reaction R04610

## Equation
UDP-alpha-D-galactose + N-Acetyl-beta-D-glucosaminyl-(1->3)-beta-D-galactosyl-(1->4)-beta-D-glucosyl-(1<->1)-ceramide <=> UDP + 1,3-beta-D-Galactosyl-N-acetyl-D-glucosaminyl-1,3-beta-D-galactosyl-1,4-D-glucosylceramide

## Compounds
* UDP (C00015, C9H14N2O12P2)
* UDP-alpha-D-galactose (C00052, C15H24N2O17P2)
* N-Acetyl-beta-D-glucosaminyl-(1->3)-beta-D-galactosyl-(1->4)-beta-D-glucosyl-(1<->1)-ceramide (C04845, C39H69N2O18R)
* 1,3-beta-D-Galactosyl-N-acetyl-D-glucosaminyl-1,3-beta-D-galactosyl-1,4-D-glucosylceramide (C04910, C45H79N2O23R)

## Substrate-product pairs
* UDP / UDP-alpha-D-galactose (RC00005)
* N-Acetyl-beta-D-glucosaminyl-(1->3)-beta-D-galactosyl-(1->4)-beta-D-glucosyl-(1<->1)-ceramide / 1,3-beta-D-Galactosyl-N-acetyl-D-glucosaminyl-1,3-beta-D-galactosyl-1,4-D-glucosylceramide (RC00049)

## Enzymes
* N-acetyl-beta-D-glucosaminide beta-(1,3)-galactosyltransferase (EC 2.4.1.86)

## Comment
* Same as: R06006

## Cross-references
* RHEA: 16048
